Qi2013 - IL-6 and IFN crosstalk model (non-competitive) (BioModels BIOMD0000000543) (part 1 of 2)

Organism: cellular organisms
Publication: PMID 23384097
Annotated as: GO:0070102, GO:0060333, Reactome REACT_25078, Reactome REACT_27307, GO:0019221

Qi2013 - IL-6 and IFN crosstalk model (non-competitive)
This model [BIOMD0000000543] describes the crosstalk between IFN-gamma and IL-6 induced signalling; it aims to outline mechanisms and factors that may control the interaction between both signalling pathways, discussing a role of heterodimer formation in signalling dysfunction.
To account for the possibility of different IFNR and gp130 binding sites for STAT1 and STAT3, model 1 [BIOMD0000000543] assumes that there is no competition between STAT1 and STAT3 for the receptor complexes (includes two extra reactions).
The reverse of this is true in model 2 [BIOMD0000000544] where it generally is assumed that there is competition between STAT1 and STAT3 for the receptor complexes.
This model is described in the article:
Elucidating the crosstalk mechanism between IFN-gamma and IL-6 via mathematical modelling.
Qi YF, Huang YX, Wang HY, Zhang Y, Bao YL, Sun LG, Wu Y, Yu CL, Song ZB, Zheng LH, Sun Y, Wang GN, Li YX.
BMC Bioinformatics 2013; 14: 41
Abstract:
BACKGROUND: Interferon-gamma (IFN-gamma) and interleukin-6 (IL-6) are multifunctional cytokines that regulate immune responses, cell proliferation, and tumour development and progression, which frequently have functionally opposing roles. The cellular responses to both cytokines are activated via the Janus kinase/signal transducer and activator of transcription (JAK/STAT) pathway. During the past 10 years, the crosstalk mechanism between the IFN-gamma and IL-6 pathways has been studied widely and several biological hypotheses have been proposed, but the kinetics and detailed crosstalk mechanism remain unclear. RESULTS: Using established mathematical models and new experimental observations of the crosstalk between the IFN-gamma and IL-6 pathways, we constructed a new crosstalk model that considers three possible crosstalk levels: (1) the competition between STAT1 and STAT3 for common receptor docking sites; (2) the mutual negative regulation between SOCS1 and SOCS3; and (3) the negative regulatory effects of the formation of STAT1/3 heterodimers. A number of simulations were tested to explore the consequences of cross-regulation between the two pathways. The simulation results agreed well with the experimental data, thereby demonstrating the effectiveness and correctness of the model. CONCLUSION: In this study, we developed a crosstalk model of the IFN-gamma and IL-6 pathways to theoretically investigate their cross-regulation mechanism. The simulation experiments showed the importance of the three crosstalk levels between the two pathways. In particular, the unbalanced competition between STAT1 and STAT3 for IFNR and gp130 led to preferential activation of IFN-gamma and IL-6, while at the same time the formation of STAT1/3 heterodimers enhanced preferential signal transduction by sequestering a fraction of the activated STATs. The model provided a good explanation of the experimental observations and provided insights that may inform further research to facilitate a better understanding of the cross-regulation mechanism between the two pathways.

Compartments: Extracellular (size 1) GO:0005576; Cell (size 1) GO:0005623; Nucluse1 (size 1) GO:0005634; Nucluse2 (size 1) GO:0005634

Species
- IL6: symbol species_1; in Extracellular; initial 0; fixed; UniProt P05231 IL6
- IFN: symbol species_79; in Extracellular; initial 0.1; fixed; UniProt P01579 IFNG
- (IL6-gp80-gp130-JAK)2*-STAT1C-STAT3C: symbol species_17; in Extracellular; initial 0; UniProt P05231 IL6; UniProt P40189 IL6ST; UniProt P08887 IL6R; UniProt P23458 JAK1; UniProt P42224 STAT1; UniProt P40763 STAT3
- (IL6-gp80-gp130-JAK)2*-STAT1C: symbol species_67; in Extracellular; initial 0; UniProt P05231 IL6; UniProt P08887 IL6R; UniProt P23458 JAK1; UniProt P40189 IL6ST; UniProt P42224 STAT1
- (IFN-R-JAK)2*-STAT3C: symbol s118; in Cell; initial 0; UniProt P01579 IFNG; UniProt P15260 IFNGR1; UniProt O60674 JAK2; UniProt P40763 STAT3
- (IFN-R-JAK)2*-STAT3C*: symbol s119; in Cell; initial 0; UniProt P15260 IFNGR1; UniProt P01579 IFNG; UniProt O60674 JAK2; UniProt P40763 STAT3
- STAT1C*-STAT3C*: symbol s120; in Cell; initial 0; UniProt P40763 STAT3; UniProt P42224 STAT1
- STAT1N*-STAT3N*: symbol s122; in Cell; initial 0; UniProt P40763 STAT3; UniProt P42224 STAT1
- PP2-STAT1N*-STAT3N*: symbol s126; in Cell; initial 0; UniProt P42224 STAT1; UniProt P40763 STAT3; UniProt P67775 PPP2CA
- PP1-STAT1C*-STAT3C*: symbol s135; in Cell; initial 0; UniProt P40763 STAT3; UniProt P42224 STAT1; UniProt P62136 PPP1CA
- gp80: symbol species_2; in Cell; initial 8; fixed; UniProt P08887 IL6R
- IL6-gp80: symbol species_3; in Cell; initial 0; UniProt P08887 IL6R; UniProt P05231 IL6
- gp130: symbol species_4; in Cell; initial 0.8; fixed; UniProt P40189 IL6ST
- JAK(IFN): symbol species_5; in Cell; initial 12; UniProt O60674 JAK2
- gp130-JAK: symbol species_6; in Cell; initial 0; UniProt P23458 JAK1; UniProt P40189 IL6ST
- IL6-gp80-gp130-JAK: symbol species_7; in Cell; initial 0; UniProt P05231 IL6; UniProt P08887 IL6R; UniProt P23458 JAK1; UniProt P40189 IL6ST
- (IL6-gp80-gp130-JAK)2: symbol species_8; in Cell; initial 0; UniProt P08887 IL6R; UniProt P05231 IL6; UniProt P23458 JAK1; UniProt P40189 IL6ST
- (IL6-gp80-gp130-JAK)2*: symbol species_9; in Cell; initial 0; UniProt P08887 IL6R; UniProt P05231 IL6; UniProt P23458 JAK1; UniProt P40189 IL6ST
- (IL6-gp80-gp130-JAK)2*-STAT3C: symbol species_10; in Cell; initial 0; UniProt P40763 STAT3; UniProt P08887 IL6R; UniProt P05231 IL6; UniProt P23458 JAK1; UniProt P40189 IL6ST
- STAT3C: symbol species_11; in Cell; initial 1000; UniProt P40763 STAT3
- STAT3C*: symbol species_12; in Cell; initial 0; UniProt P40763 STAT3
- (IL6-gp80-gp130-JAK)2*-STAT3C*: symbol species_13; in Cell; initial 0; UniProt P40763 STAT3; UniProt P08887 IL6R; UniProt P05231 IL6; UniProt P23458 JAK1; UniProt P40189 IL6ST
- (STAT3C*)2: symbol species_14; in Cell; initial 0; UniProt P40763 STAT3
- (IL6-gp80-gp130-JAK)2*-SOCS3: symbol species_15; in Cell; initial 0; UniProt P08887 IL6R; UniProt P05231 IL6; UniProt P23458 JAK1; UniProt P40189 IL6ST; UniProt O14543 SOCS3
- (IL6-gp80-gp130-JAK)2*-SHP2: symbol species_16; in Cell; initial 0; UniProt P08887 IL6R; UniProt P05231 IL6; UniProt P23458 JAK1; UniProt P40189 IL6ST; UniProt Q06124 PTPN11
- STAT3C-STAT3C*: symbol species_18; in Cell; initial 0; UniProt P40763 STAT3
- SOCS3: symbol species_19; in Cell; initial 0; UniProt O14543 SOCS3
- PP1: symbol species_20; in Cell; initial 50; UniProt P62136 PPP1CA
- PP1-STAT3C*: symbol species_21; in Cell; initial 0; UniProt P62136 PPP1CA; UniProt P40763 STAT3
- PP1-(STAT3C*)2: symbol species_22; in Cell; initial 0; UniProt P40763 STAT3; UniProt P62136 PPP1CA
- mRNA-SOCS3C: symbol species_31; in Cell; initial 0; UniProt O14543 SOCS3
- Grb2: symbol species_32; in Cell; initial 85; UniProt P62993 GRB2
- (IL6-gp80-gp130-JAK)2*-SHP2*: symbol species_33; in Cell; initial 0; UniProt P05231 IL6; UniProt P08887 IL6R; UniProt P40189 IL6ST; UniProt P23458 JAK1; UniProt Q06124 PTPN11
- (IL6-gp80-gp130-JAK)2*-SHP2*-Grb2: symbol species_34; in Cell; initial 0; UniProt P08887 IL6R; UniProt P05231 IL6; UniProt P23458 JAK1; UniProt P40189 IL6ST; UniProt Q06124 PTPN11; UniProt P62993 GRB2
- SOS: symbol species_35; in Cell; initial 34; UniProt Q07889 SOS1
- SHP2*-Grb2: symbol species_36; in Cell; initial 0; UniProt P62993 GRB2; UniProt Q06124 PTPN11
- (IL6-gp80-gp130-JAK)2*-SHP2*-Grb2-SOS: symbol species_37; in Cell; initial 0; UniProt P08887 IL6R; UniProt P05231 IL6; UniProt P40189 IL6ST; UniProt P23458 JAK1; UniProt Q07889 SOS1; UniProt Q06124 PTPN11; UniProt P62993 GRB2
- Ras-GDP: symbol species_38; in Cell; initial 19000; UniProt P01112 HRAS
- (IL6-gp80-gp130-JAK)2*-SHP2*-Grb2-SOS-Ras-GDP: symbol species_39; in Cell; initial 0; UniProt P08887 IL6R; UniProt P05231 IL6; UniProt P23458 JAK1; UniProt P40189 IL6ST; UniProt Q07889 SOS1; UniProt Q06124 PTPN11; UniProt P62993 GRB2; UniProt P01112 HRAS
- Ras-GTP: symbol species_40; in Cell; initial 0; UniProt P01112 HRAS
- Raf: symbol species_41; in Cell; initial 67; UniProt P04049 RAF1
- Raf-Ras-GTP: symbol species_42; in Cell; initial 0; UniProt P04049 RAF1; UniProt P01112 HRAS
- Ras-GTP*: symbol species_43; in Cell; initial 0; UniProt P01112 HRAS
- Raf*: symbol species_44; in Cell; initial 0; UniProt P04049 RAF1
- (IL6-gp80-gp130-JAK)2*-SHP2*-Grb2-SOS-Ras-GTP: symbol species_45; in Cell; initial 0; UniProt P08887 IL6R; UniProt P05231 IL6; UniProt P23458 JAK1; UniProt P40189 IL6ST; UniProt Q06124 PTPN11; UniProt Q07889 SOS1; UniProt P62993 GRB2; UniProt P01112 HRAS
- SHP2*-Grb2-SOS: symbol species_46; in Cell; initial 0; UniProt Q06124 PTPN11; UniProt Q07889 SOS1; UniProt P62993 GRB2
- Grb2-SOS: symbol species_47; in Cell; initial 0; UniProt P62993 GRB2; UniProt Q07889 SOS1
- SHP2*: symbol species_48; in Cell; initial 0; UniProt Q06124 PTPN11
- Phosp1: symbol species_49; in Cell; initial 67; UniProt P62136 PPP1CA
- Raf*-Phosp1: symbol species_50; in Cell; initial 0; UniProt P62136 PPP1CA; UniProt P04049 RAF1
- MEK: symbol species_51; in Cell; initial 41667; UniProt Q02750 MAP2K1
- MEK-Raf*: symbol species_52; in Cell; initial 0; UniProt Q02750 MAP2K1; UniProt P04049 RAF1
- MEK-P: symbol species_53; in Cell; initial 0; UniProt Q02750 MAP2K1
- MEK-P-Raf*: symbol species_54; in Cell; initial 0; UniProt Q02750 MAP2K1; UniProt P04049 RAF1
- MEK-PP: symbol species_55; in Cell; initial 0; UniProt Q02750 MAP2K1
- MEK-PP-Phosp2: symbol species_56; in Cell; initial 0; UniProt P67775 PPP2CA; UniProt Q02750 MAP2K1
- Phosp2: symbol species_57; in Cell; initial 67; UniProt P67775 PPP2CA
- MEK-P-Phosp2: symbol species_58; in Cell; initial 0; UniProt P67775 PPP2CA; UniProt Q02750 MAP2K1
- ERK: symbol species_59; in Cell; initial 35000; UniProt P28482 MAPK1
- ERK-MEK-PP: symbol species_60; in Cell; initial 0; UniProt P28482 MAPK1; UniProt Q02750 MAP2K1
- ERK-P: symbol species_61; in Cell; initial 0; UniProt P28482 MAPK1
- ERK-P-MEK-PP: symbol species_62; in Cell; initial 0; UniProt P28482 MAPK1; UniProt Q02750 MAP2K1
- ERK-PP: symbol species_63; in Cell; initial 0; UniProt P28482 MAPK1
- Phosp3: symbol species_64; in Cell; initial 16667; UniProt P67775 PPP2CA
- ERK-PP-Phosp3: symbol species_65; in Cell; initial 0; UniProt P28482 MAPK1; UniProt P67775 PPP2CA
- ERK-P-Phosp3: symbol species_66; in Cell; initial 0; UniProt P28482 MAPK1; UniProt P67775 PPP2CA
- CEBPi: symbol species_74; in Cell; initial 40493; UniProt P17676 CEBPB
- CEBP: symbol species_75; in Cell; initial 0; UniProt P17676 CEBPB
- CEBPn: symbol species_76; in Cell; initial 0; UniProt P17676 CEBPB
- R-JAK: symbol species_78; in Cell; initial 0; UniProt P15260 IFNGR1; UniProt O60674 JAK2
- IFN-R-JAK: symbol species_80; in Cell; initial 0; UniProt O60674 JAK2; UniProt P15260 IFNGR1; UniProt P01579 IFNG
- (IFN-R-JAK)2: symbol species_81; in Cell; initial 0; UniProt P01579 IFNG; UniProt O60674 JAK2; UniProt P15260 IFNGR1
- (IFN-R-JAK)2*: symbol species_82; in Cell; initial 0; UniProt P01579 IFNG; UniProt O60674 JAK2; UniProt P15260 IFNGR1
- (IFN-R-JAK)2*-STAT1C: symbol species_83; in Cell; initial 0; UniProt P01579 IFNG; UniProt O60674 JAK2; UniProt P15260 IFNGR1; UniProt P42224 STAT1
- STAT1C: symbol species_84; in Cell; initial 1000; UniProt P42224 STAT1
- STAT1C*: symbol species_85; in Cell; initial 0; UniProt P42224 STAT1
- (IFN-R-JAK)2*-STAT1C*: symbol species_86; in Cell; initial 0; UniProt P01579 IFNG; UniProt P15260 IFNGR1; UniProt O60674 JAK2; UniProt P42224 STAT1
- (STAT1C*)2: symbol species_87; in Cell; initial 0; UniProt P42224 STAT1
- (IFN-R-JAK)2*-SHP2: symbol species_88; in Cell; initial 0; UniProt P01579 IFNG; UniProt P15260 IFNGR1; UniProt O60674 JAK2; UniProt Q06124 PTPN11
- PP1-STAT1C*: symbol species_90; in Cell; initial 0; UniProt P62136 PPP1CA; UniProt P42224 STAT1
- STAT1C-STAT1C*: symbol species_91; in Cell; initial 0; UniProt P42224 STAT1
- mRNA-SOCS1C: symbol species_98; in Cell; initial 0; UniProt O15524 SOCS1
- SOCS1: symbol species_99; in Cell; initial 0; UniProt O15524 SOCS1
- (IFN-R-JAK)2*-SOCS1: symbol species_100; in Cell; initial 0; UniProt O60674 JAK2; UniProt P01579 IFNG; UniProt P15260 IFNGR1; UniProt O15524 SOCS1
- PP1-(STAT1C*)2: symbol species_101; in Cell; initial 0; UniProt P62136 PPP1CA; UniProt P42224 STAT1
- (IFN-R-JAK)2*-STAT1C-SOCS1: symbol species_104; in Cell; initial 0; UniProt P15260 IFNGR1; UniProt P01579 IFNG; UniProt O60674 JAK2; UniProt P42224 STAT1; UniProt O15524 SOCS1
- (IFN-R-JAK)2*-STAT1C-SHP2-SOCS1: symbol species_105; in Cell; initial 0; UniProt P15260 IFNGR1; UniProt P01579 IFNG; UniProt O60674 JAK2; UniProt P42224 STAT1; UniProt O15524 SOCS1; UniProt Q06124 PTPN11
- (IFN-R-JAK)2*-STAT1C-SHP2: symbol species_106; in Cell; initial 0; UniProt P15260 IFNGR1; UniProt P01579 IFNG; UniProt O60674 JAK2; UniProt P42224 STAT1; UniProt Q06124 PTPN11
- R: symbol species_107; in Cell; initial 12; UniProt P15260 IFNGR1
- SHP2: symbol species_108; in Cell; initial 100; UniProt Q06124 PTPN11
- STAT3*: symbol s137; in Cell; initial 0; fixed; UniProt P40763 STAT3
- STAT1*: symbol s136; in Cell; initial 0; fixed; UniProt P42224 STAT1
- (IL6-gp80-gp130-JAK)2*-STAT1: symbol s138; in Cell; initial 0; UniProt P08887 IL6R; UniProt P05231 IL6; UniProt P40189 IL6ST; UniProt P23458 JAK1; UniProt P42224 STAT1
- (IL6-gp80-gp130-JAK)2*-STAT1*: symbol s139; in Cell; initial 0; UniProt P08887 IL6R; UniProt P05231 IL6; UniProt P40189 IL6ST; UniProt P23458 JAK1; UniProt P42224 STAT1
- JAK(IL-6): symbol s140; in Cell; initial 12; UniProt P23458 JAK1
- (IFN-R-JAK)2*-STAT1C-STAT3C: symbol species_68; in Cell; initial 0; UniProt P15260 IFNGR1; UniProt P01579 IFNG; UniProt O60674 JAK2; UniProt P42224 STAT1; UniProt P40763 STAT3
- (STAT1N*)2: symbol species_92; in Nucluse1; initial 0; UniProt P42224 STAT1
- PP2-STAT1N*: symbol species_94; in Nucluse1; initial 0; UniProt P42224 STAT1; UniProt P67775 PPP2CA
- STAT1N*: symbol species_95; in Nucluse1; initial 0; UniProt P42224 STAT1
- STAT1N: symbol species_96; in Nucluse1; initial 0; UniProt P42224 STAT1
- mRNA-SOCS1N: symbol species_97; in Nucluse1; initial 0; UniProt O15524 SOCS1
- PP2-(STAT1N*)2: symbol species_102; in Nucluse1; initial 0; UniProt P67775 PPP2CA; UniProt P42224 STAT1
- STAT1N-STAT1N*: symbol species_103; in Nucluse1; initial 0; UniProt P42224 STAT1
- (STAT3N*)2: symbol species_23; in Nucluse2; initial 0; UniProt P40763 STAT3
- PP2: symbol species_24; in Nucluse2; initial 60; UniProt P67775 PPP2CA
- PP2-(STAT3N*)2: symbol species_25; in Nucluse2; initial 0; UniProt P67775 PPP2CA; UniProt P40763 STAT3
- STAT3N*: symbol species_26; in Nucluse2; initial 0; UniProt P40763 STAT3
- PP2-STAT3N*: symbol species_27; in Nucluse2; initial 0; UniProt P67775 PPP2CA; UniProt P40763 STAT3
- STAT3N: symbol species_28; in Nucluse2; initial 0; UniProt P40763 STAT3
- STAT3N-STAT3N*: symbol species_29; in Nucluse2; initial 0; UniProt P40763 STAT3
- mRNA-SOCS3N: symbol species_30; in Nucluse2; initial 0; UniProt O14543 SOCS3

Reactions
1. reaciton-2: JAK(IL-6) + gp130 <=> gp130-JAK
   modifiers: JAK(IL-6), gp130, gp130-JAK
   rate = compartment_1 * (parameter_3 * s140 * species_4 - parameter_4 * species_6)
2. reaction-1: gp80 + IL6 <=> IL6-gp80
   modifiers: gp80, IL6, IL6-gp80
   rate = parameter_1 * species_2 * species_1 - parameter_2 * species_3
3. reaction-10: (IL6-gp80-gp130-JAK)2* + STAT3C* <=> (IL6-gp80-gp130-JAK)2*-STAT3C*
   modifiers: (IL6-gp80-gp130-JAK)2*, STAT3C*, (IL6-gp80-gp130-JAK)2*-STAT3C*
   rate = compartment_1 * (parameter_17 * species_9 * species_12 - parameter_18 * species_13)
4. reaction-16: 2 STAT3C* <=> (STAT3C*)2
   modifiers: STAT3C*, (STAT3C*)2
   rate = compartment_1 * (parameter_27 * species_12^2 - parameter_28 * species_14)
5. reaction-17: (IL6-gp80-gp130-JAK)2* + SHP2 <=> (IL6-gp80-gp130-JAK)2*-SHP2
   modifiers: (IL6-gp80-gp130-JAK)2*, SHP2, (IL6-gp80-gp130-JAK)2*-SHP2
   rate = compartment_1 * (parameter_29 * species_9 * species_108 - parameter_30 * species_16)
6. reaction-18: (IL6-gp80-gp130-JAK)2*-SHP2 => (IL6-gp80-gp130-JAK)2 + SHP2
   modifier: (IL6-gp80-gp130-JAK)2*-SHP2
   rate = compartment_1 * parameter_31 * species_16
7. reaction-19: STAT3C* + PP1 <=> PP1-STAT3C*
   modifiers: STAT3C*, PP1, PP1-STAT3C*
   rate = compartment_1 * (parameter_32 * species_12 * species_20 - parameter_33 * species_21)
8. reaction-20: PP1-STAT3C* => STAT3C + PP1
   modifier: PP1-STAT3C*
   rate = compartment_1 * parameter_34 * species_21
9. reaction-21: (STAT3C*)2 + PP1 <=> PP1-(STAT3C*)2
   modifiers: (STAT3C*)2, PP1, PP1-(STAT3C*)2
   rate = compartment_1 * (parameter_35 * species_14 * species_20 - parameter_36 * species_22)
10. reaction-22: PP1-(STAT3C*)2 => STAT3C-STAT3C* + PP1
   modifier: PP1-(STAT3C*)2
   rate = compartment_1 * parameter_37 * species_22
11. reaction-23: STAT3C + STAT3C* <=> STAT3C-STAT3C*
   modifiers: STAT3C, STAT3C*, STAT3C-STAT3C*
   rate = compartment_1 * (parameter_38 * species_11 * species_12 - parameter_39 * species_18)
12. reaction-24: (STAT3C*)2 => (STAT3N*)2
   modifier: (STAT3C*)2
   rate = parameter_40 * species_14
13. reaction-25: (STAT3N*)2 <=> 2 STAT3N*
   modifiers: (STAT3N*)2, STAT3N*
   rate = c3 * (parameter_41 * species_23 - parameter_42 * species_26^2)
14. reaction-26: PP2 + STAT3N* <=> PP2-STAT3N*
   modifiers: PP2, STAT3N*, PP2-STAT3N*
   rate = c3 * (parameter_43 * species_24 * species_26 - parameter_44 * species_27)
15. reaction-27: PP2-STAT3N* => STAT3N + PP2
   modifier: PP2-STAT3N*
   rate = c3 * parameter_45 * species_27
16. reaction-28: PP2 + (STAT3N*)2 <=> PP2-(STAT3N*)2
   modifiers: PP2, (STAT3N*)2, PP2-(STAT3N*)2
   rate = c3 * (parameter_46 * species_24 * species_23 - parameter_47 * species_25)
17. reaction-29: PP2-(STAT3N*)2 => PP2 + STAT3N-STAT3N*
   modifier: PP2-(STAT3N*)2
   rate = c3 * parameter_48 * species_25
18. reaction-3: IL6-gp80 + gp130-JAK <=> IL6-gp80-gp130-JAK
   modifiers: IL6-gp80, gp130-JAK, IL6-gp80-gp130-JAK
   rate = compartment_1 * (parameter_5 * species_3 * species_6 - parameter_6 * species_7)
19. reaction-30: STAT3N-STAT3N* <=> STAT3N* + STAT3N
   modifiers: STAT3N-STAT3N*, STAT3N*, STAT3N
   rate = c3 * (parameter_49 * species_29 - parameter_50 * species_26 * species_28)
20. reaction-31: STAT3N => STAT3C
   modifier: STAT3N
   rate = parameter_51 * species_28
21. reaction-32: (nothing) => mRNA-SOCS3N
   modifiers: (STAT3N*)2 (raises the rate)
   rate = c3 * function_1(parameter_52, parameter_53, species_23)
22. reaction-33: mRNA-SOCS3N => mRNA-SOCS3C
   modifier: mRNA-SOCS3N
   rate = parameter_54 * species_30
23. reaction-34: (nothing) => SOCS3
   modifiers: mRNA-SOCS3C (raises the rate)
   rate = compartment_1 * function_2(parameter_55, species_31)
24. reaction-35: (IL6-gp80-gp130-JAK)2* + SOCS3 <=> (IL6-gp80-gp130-JAK)2*-SOCS3
   modifiers: (IL6-gp80-gp130-JAK)2*, SOCS3, (IL6-gp80-gp130-JAK)2*-SOCS3
   rate = compartment_1 * (parameter_56 * species_9 * species_19 - parameter_57 * species_15)
25. reaction-36: mRNA-SOCS3C => (nothing)
   modifier: mRNA-SOCS3C
   rate = compartment_1 * parameter_58 * species_31
26. reaction-37: SOCS3 => (nothing)
   modifier: SOCS3
   rate = compartment_1 * parameter_59 * species_19
27. reaction-38: (IL6-gp80-gp130-JAK)2*-SOCS3 => (IL6-gp80-gp130-JAK)2 + SOCS3
   modifier: (IL6-gp80-gp130-JAK)2*-SOCS3
   rate = compartment_1 * parameter_60 * species_15
28. reaction-39: (IL6-gp80-gp130-JAK)2*-SHP2 <=> (IL6-gp80-gp130-JAK)2*-SHP2*
   modifiers: (IL6-gp80-gp130-JAK)2*-SHP2, (IL6-gp80-gp130-JAK)2*-SHP2*
   rate = compartment_1 * (parameter_61 * species_16 - parameter_62 * species_33)
29. reaction-40: (IL6-gp80-gp130-JAK)2*-SHP2* + Grb2 <=> (IL6-gp80-gp130-JAK)2*-SHP2*-Grb2
   modifiers: (IL6-gp80-gp130-JAK)2*-SHP2*, Grb2, (IL6-gp80-gp130-JAK)2*-SHP2*-Grb2
   rate = compartment_1 * (parameter_63 * species_33 * species_32 - parameter_64 * species_34)
30. reaction-41: SOS + (IL6-gp80-gp130-JAK)2*-SHP2*-Grb2 <=> (IL6-gp80-gp130-JAK)2*-SHP2*-Grb2-SOS
   modifiers: SOS, (IL6-gp80-gp130-JAK)2*-SHP2*-Grb2, (IL6-gp80-gp130-JAK)2*-SHP2*-Grb2-SOS
   rate = compartment_1 * (parameter_65 * species_35 * species_34 - parameter_66 * species_37)
31. reaction-42: Ras-GDP + (IL6-gp80-gp130-JAK)2*-SHP2*-Grb2-SOS <=> (IL6-gp80-gp130-JAK)2*-SHP2*-Grb2-SOS-Ras-GDP
   modifiers: Ras-GDP, (IL6-gp80-gp130-JAK)2*-SHP2*-Grb2-SOS, (IL6-gp80-gp130-JAK)2*-SHP2*-Grb2-SOS-Ras-GDP
   rate = compartment_1 * (parameter_67 * species_38 * species_37 - parameter_68 * species_39)
32. reaction-43: (IL6-gp80-gp130-JAK)2*-SHP2*-Grb2-SOS-Ras-GDP <=> Ras-GTP + (IL6-gp80-gp130-JAK)2*-SHP2*-Grb2-SOS
   modifiers: (IL6-gp80-gp130-JAK)2*-SHP2*-Grb2-SOS-Ras-GDP, Ras-GTP, (IL6-gp80-gp130-JAK)2*-SHP2*-Grb2-SOS
   rate = compartment_1 * (parameter_69 * species_39 - parameter_70 * species_40 * species_37)
33. reaction-44: Ras-GTP + Raf <=> Raf-Ras-GTP
   modifiers: Ras-GTP, Raf, Raf-Ras-GTP
   rate = compartment_1 * (parameter_71 * species_40 * species_41 - parameter_72 * species_42)
34. reaction-45: Raf-Ras-GTP <=> Ras-GTP* + Raf*
   modifiers: Raf-Ras-GTP, Ras-GTP*, Raf*
   rate = compartment_1 * (parameter_73 * species_42 - parameter_74 * species_43 * species_44)
35. reaction-46: (IL6-gp80-gp130-JAK)2*-SHP2*-Grb2-SOS + Ras-GTP* <=> (IL6-gp80-gp130-JAK)2*-SHP2*-Grb2-SOS-Ras-GTP
   modifiers: (IL6-gp80-gp130-JAK)2*-SHP2*-Grb2-SOS, Ras-GTP*, (IL6-gp80-gp130-JAK)2*-SHP2*-Grb2-SOS-Ras-GTP
   rate = compartment_1 * (parameter_75 * species_37 * species_43 - parameter_76 * species_45)
36. reaction-47: (IL6-gp80-gp130-JAK)2*-SHP2*-Grb2-SOS-Ras-GTP <=> (IL6-gp80-gp130-JAK)2*-SHP2*-Grb2-SOS + Ras-GDP
   modifiers: (IL6-gp80-gp130-JAK)2*-SHP2*-Grb2-SOS-Ras-GTP, (IL6-gp80-gp130-JAK)2*-SHP2*-Grb2-SOS, Ras-GDP
   rate = compartment_1 * (parameter_77 * species_45 - parameter_78 * species_37 * species_38)
37. reaction-48: (IL6-gp80-gp130-JAK)2*-SHP2*-Grb2-SOS <=> SHP2*-Grb2-SOS + (IL6-gp80-gp130-JAK)2*
   modifiers: (IL6-gp80-gp130-JAK)2*-SHP2*-Grb2-SOS, SHP2*-Grb2-SOS, (IL6-gp80-gp130-JAK)2*
   rate = compartment_1 * (parameter_79 * species_37 - parameter_80 * species_46 * species_9)
38. reaction-49: SHP2*-Grb2-SOS <=> Grb2-SOS + SHP2*
   modifiers: SHP2*-Grb2-SOS, Grb2-SOS, SHP2*
   rate = compartment_1 * (parameter_81 * species_46 - parameter_82 * species_47 * species_48)
39. reaction-50: Grb2-SOS <=> Grb2 + SOS
   modifiers: Grb2-SOS, Grb2, SOS
   rate = compartment_1 * (parameter_83 * species_47 - parameter_84 * species_32 * species_35)
40. reaction-51: SHP2* => SHP2
   modifier: SHP2*
   rate = compartment_1 * function_3(species_48, parameter_86, parameter_85)
41. reaction-52: (IL6-gp80-gp130-JAK)2*-SHP2* <=> (IL6-gp80-gp130-JAK)2* + SHP2*
   modifiers: (IL6-gp80-gp130-JAK)2*-SHP2*, (IL6-gp80-gp130-JAK)2*, SHP2*
   rate = compartment_1 * (parameter_87 * species_33 - parameter_88 * species_9 * species_48)
42. reaction-53: Grb2 + SHP2* <=> SHP2*-Grb2
   modifiers: Grb2, SHP2*, SHP2*-Grb2
   rate = compartment_1 * (parameter_89 * species_32 * species_48 - parameter_90 * species_36)
43. reaction-54: (IL6-gp80-gp130-JAK)2*-SHP2*-Grb2 <=> (IL6-gp80-gp130-JAK)2* + SHP2*-Grb2
   modifiers: (IL6-gp80-gp130-JAK)2*-SHP2*-Grb2, (IL6-gp80-gp130-JAK)2*, SHP2*-Grb2
   rate = compartment_1 * (parameter_91 * species_34 - parameter_92 * species_9 * species_36)
44. reaction-55: SOS + SHP2*-Grb2 <=> SHP2*-Grb2-SOS
   modifiers: SOS, SHP2*-Grb2, SHP2*-Grb2-SOS
   rate = compartment_1 * (parameter_93 * species_35 * species_36 - parameter_94 * species_46)
45. reaction-56: (IL6-gp80-gp130-JAK)2*-SHP2* + Grb2-SOS <=> (IL6-gp80-gp130-JAK)2*-SHP2*-Grb2-SOS
   modifiers: (IL6-gp80-gp130-JAK)2*-SHP2*, Grb2-SOS, (IL6-gp80-gp130-JAK)2*-SHP2*-Grb2-SOS
   rate = compartment_1 * (parameter_95 * species_33 * species_47 - parameter_96 * species_37)
46. reaction-57: Phosp1 + Raf* <=> Raf*-Phosp1
   modifiers: Phosp1, Raf*, Raf*-Phosp1
   rate = compartment_1 * (parameter_97 * species_49 * species_44 - parameter_98 * species_50)
47. reaction-58: Raf*-Phosp1 => Raf + Phosp1
   modifier: Raf*-Phosp1
   rate = compartment_1 * parameter_99 * species_50
48. reaction-59: Raf* + MEK <=> MEK-Raf*
   modifiers: Raf*, MEK, MEK-Raf*
   rate = compartment_1 * (parameter_100 * species_44 * species_51 - parameter_101 * species_52)